Protein: DAB2 (DAB adaptor protein 2)
Organism: Homo sapiens
Source: PhosphoSitePlus regulatory sites
Protein type: Adaptor/scaffold; Tumor suppressor
UniProt: P98082

Modified sites with a known effect (7):
- S24 phosphorylation: QAAPKAPsKKEKKKG | function: molecular association, regulation; intracellular localization | process: transcription, altered | protein binding: ITGB3 (induced) | note: N terminius of DAB2 negatively regulated TPA-induced AP-1 activity. | PMID 10542228; 15280374
- T221 phosphorylation: DLFGDMStPPDLNSP | function: intracellular localization | note: displacement of Dab2 from the membrane | PMID 21097498
- S393 phosphorylation: QNGFSVKsSPNPFVG | function: molecular association, regulation | protein binding: CLTA (induced) | PMID 21097498
- S394 phosphorylation: NGFSVKSsPNPFVGS | function: molecular association, regulation | protein binding: CLTA (induced) | PMID 21097498
- S401 phosphorylation: SPNPFVGsPPKGLSI | function: molecular association, regulation | protein binding: CLTA (induced) | PMID 21097498
- S423 phosphorylation: LESSVQSsPHDSIAI | function: intracellular localization | note: displacement of Dab2 from the membrane | PMID 21097498
- S723 phosphorylation: KPAPRQVsLPVTKST | function: molecular association, regulation; intracellular localization | protein binding: ARHGAP27 (disrupted) | PMID 28876503; 33557943
